# Gdf15
Organism: Mus musculus
Protein name: Growth/differentiation factor 15

Receptors in cell-cell communication lists:
Tgfbr2 (TGF-beta receptor type-2): listed by CellChatDB v2, CellTalkDB, LIANA mouse consensus, OmniPath ligrecextra; GDF signalling; secreted signaling; KEGG: mmu04350; PMID 31172564
Gfral (GDNF family receptor alpha-like): listed by CellTalkDB, ConnectomeDB2025, LIANA mouse consensus; PMID 28846098, 28846097, 28846099, 28953886
Ret (Proto-oncogene tyrosine-protein kinase receptor Ret): listed by CellTalkDB, ConnectomeDB2025, LIANA mouse consensus; inferred from the human pair; PMID 31535977, 28846097, 28846099
Egfr (Epidermal growth factor receptor): listed by CellTalkDB; PMID 24554716
Erbb2 (Receptor tyrosine-protein kinase erbB-2): listed by NicheNet v1; predicted
Nlgn3 (Neuroligin-3): listed by NicheNet v1; predicted
Tgfbr1 (TGF-beta receptor type-1): listed by CellTalkDB; PMID 27235139